A compound

## Properties
- Formula: C20H32
- Exact mass: 272.2504
- Mol weight: 272.47

## Reactions
- Geranylgeranyl diphosphate <=> this compound + Diphosphate (R13294, EC 4.2.3.222)

Name of this compound: Phomopsene
KEGG compound C22896
Also called: (1S,6aS,6bR,9aR,10aS)-1,4,7,7,9a-Pentamethyl-1,2,3,5,6,6a,6b,7,8,9,9a,10-dodecahydrodicyclopenta[a,d]indene

## Cross-references
- PubChem: 497620247
